Other types of O-glycan biosynthesis
Source: KEGG, through Pathway Commons. Organism: Saccharomyces cerevisiae.
Genes (0): 
Small molecules (3): Protein serine; dolichyl D-mannosyl phosphate; dolichyl phosphate
These relations were computed from reaction records, so a cited paper may support only one of the underlying steps.

Binary relations derived from the pathway's reactions:
- dolichyl D-mannosyl phosphate is used to produce dolichyl phosphate [PMID 8861954, 11983712, 12030331, 12200473, 15148656, 15840742 and 2 more].
- dolichyl phosphate is used to produce Protein serine, dolichyl D-mannosyl phosphate.
- Protein serine is used to produce dolichyl phosphate.
- dolichyl D-mannosyl phosphate reacts with Protein serine.